Target: SNTB2
Organism: Homo sapiens
Identifier: Q13425
Protein name: Beta-2-syntrophin

Regulation collected from pathway and interaction resources:
ERBB4 (Receptor tyrosine-protein kinase erbB-4) acts on SNTB2 [HPRD, MPPI, PhosphoPoint, SPIKE; PMID 10725395, 17145710]
MAST1 (Microtubule-associated serine/threonine-protein kinase 1) acts on SNTB2 [HPRD, PhosphoPoint; PMID 10404183]
MAST2 (Microtubule-associated serine/threonine-protein kinase 2) acts on SNTB2 [HPRD, PhosphoPoint; PMID 10404183]
Transcription factors without a cited paper, each regulates transcription of SNTB2: E2F1 [PAZAR, RegNetwork, TRED, DoRothEA confidence A]
Binding partners, no direction known: ADRA1D [HINT, HPRD, IntAct; PMID 16533813, 18468998, 27382054]; CASK [HINT, IntAct; PMID 25852190, 32707033, 33961781]; DMD [BioGRID, HINT, HPRD, IntAct, SPIKE; PMID 22937058, 33961781, 8576247, 17145710]; DTNA [HPRD, SPIKE; PMID 12206805, 16713569]; PTPRN [HINT, HPRD, Lit-BM-17, SPIKE; PMID 11043403, 11483505, 16713569]; UTRN [HINT, HPRD, IntAct, SPIKE; PMID 33961781, 35271311, 8576247, 10995443, 17145710]

Intercellular roles and location: intracellular